Drug: Icatibant acetate (JAN/USAN)
KEGG drug D04492
Also called: Firazyr (TN)

## Properties
* Formula: C59H89N19O13S. (C2H4O2)x

## Efficacy
* Antiangioedema, Bradykinin receptor antagonist

## Diseases
* Hereditary angioedema

## Targets
* BDKRB2

## Pathways of the targets
* Neuroactive ligand-receptor interaction (hsa04080)
* Complement and coagulation cascades (hsa04610)
* Inflammatory mediator regulation of TRP channels (hsa04750)
* Regulation of actin cytoskeleton (hsa04810)
* Endocrine and other factor-regulated calcium reabsorption (hsa04961)

## Classification
* Anatomical Therapeutic Chemical (ATC) classification > B BLOOD AND BLOOD FORMING ORGANS > B06 OTHER HEMATOLOGICAL AGENTS > B06A OTHER HEMATOLOGICAL AGENTS > B06AC Drugs used in hereditary angioedema > B06AC02 Icatibant
* USP drug classification > Immunological Agents > Angioedema Agents > Bradykinin B2 receptor antagonists > Icatibant
* Therapeutic category of drugs in Japan > 4  Agents affecting cellular function > 44  Allergic agents > 449  Miscellaneous > 4490  Miscellaneous
* Target-based classification of drugs > G Protein-coupled receptors > Rhodopsin family > Bradykinin > BDKRB2
* New drug approvals in the USA [br08319.html] > New molecular entities and new therapeutic biological products
* New drug approvals in Europe [br08329.html] > European public assessment reports (EPAR) authorised medicine
* New drug approvals in Japan [br08318.html] > Drugs with new active ingredients
* New drug approvals in the USA, Europe and Japan [br08328.html] > Approval dates by FDA, EMA and PMDA

## Comment
* Therapeutic category: 4490
* ATC code: B06AC02
* Product: D04492<JP/US>

## Cross-references
* CAS: 138614-30-9
* PubChem: 47206340
* ChEBI: 68564
* LigandBox: D04492
